Organism: Mesorhizobium loti MAFF303099
Source: RegPrecise 3
Regulator type: RNA regulatory element
Size: 13 genes in 3 operons
Method: comparative genomics reconstruction; positions are relative to the first gene's start codon

Regulated operons:
Operon thiB-thiP-thiQ
  Element: AAACGCTCTAACGGG... at -160 (score 70.2)
  thiB (mll3867): Thiamin ABC transporter, substrate-binding component
  thiP (mll3865): Thiamin ABC transporter, transmembrane component
  thiQ (mll3864): Thiamin ABC transporter, ATPase component
Operon ykoF-thiX-thiZ-thiY
  Element: CGCCCATCCACAGGG... at 165 (score 53.8)
  ykoF (mll1759): Additional substrate-binding component of thiamin-regulated ECF transporter for HydroxyMethylPyrimidine
  thiX (mll1758): Hydroxymethylpyrimidine ABC transporter, transmembrane component
  thiZ (mll1757): Hydroxymethylpyrimidine ABC transporter, ATPase component
  thiY (mll1755): Hydroxymethylpyrimidine ABC transporter, substrate-binding component
Operon thiC-thiO-thiS-thiG-thiE-thiD
  Element: ATGCATTCACCAGGG... at -197 (score 70.8)
  thiC (mll5795): Thiamin biosynthesis protein ThiC
  thiO (mll5793): Glycine oxidase ThiO (EC 1.4.3.19)
  thiS (msl5792): Thiamine biosynthesis protein ThiS
  thiG (mll5790): Thiazole biosynthesis protein ThiG
  thiE (mll5789): Thiamin-phosphate pyrophosphorylase (EC 2.5.1.3)
  thiD (mll5788): Phosphomethylpyrimidine kinase (EC 2.7.4.7)

Regulon: TPP regulon
Biological process: Thiamine biosynthesis
Effector: Thiamine pyrophosphate
Regulator family: RF00059
Regulog: TPP - Rhizobiales
